MNXR174549: Mg2+-ATPase

Reaction: 1-hexadecanoyl-2-(9Z,12Z-octadecadienoyl)-sn-glycero-3-phosphocholine [side 1] + H(+) [side 2] + ADP [side 2] + phosphate [side 2] = 1-hexadecanoyl-2-(9Z,12Z-octadecadienoyl)-sn-glycero-3-phosphocholine [side 2] + ATP [side 2] + H2O [side 2]
Mass and charge balanced. Transport between compartments.
Compounds:
- 1-hexadecanoyl-2-(9Z,12Z-octadecadienoyl)-sn-glycero-3-phosphocholine (MNXM1107143; chebi:73002), C42H80NO8P, charge 0, SMILES CCCCC/C=C\C/C=C\CCCCCCCC(=O)O[C@H](COC(=O)CCCCCCCCCCCCCCC)COP(=O)([O-])OCC[N+](C)(C)C
- H(+) (MNXM1; mnx:PROTON), H, charge 1, SMILES [H+]
- ADP (MNXM40333; chebi:456216), C10H12N5O10P2, charge -3, SMILES NC1=NC=NC2=C1N=CN2[C@@H]1O[C@H](COP(=O)([O-])OP(=O)([O-])[O-])[C@@H](O)[C@H]1O
- phosphate (MNXM9; chebi:43474), HO4P, charge -2, SMILES [H]OP(=O)([O-])[O-]
- ATP (MNXM3; chebi:30616), C10H12N5O13P3, charge -4, SMILES NC1=NC=NC2=C1N=CN2[C@@H]1O[C@H](COP(=O)([O-])OP(=O)([O-])OP(=O)([O-])[O-])[C@@H](O)[C@H]1O
- H2O (WATER; mnx:WATER), H2O, charge 0, SMILES [H]O[H]
EC numbers: 3.6.3.1 (Transferred entry: 7.6.2.1)

The same reaction in each source database:
- ModelSEED rxn18222 (Mg2+-ATPase; 3.6.3.1-RXN.ce.metaexp.CPD-8158_CPD-8158; ATP phosphohydrolase (phospholipid-flipping); aminophospholipid-transporting ATPase; flippase; phospholipid-translocating ATPase): H2O [inside] + ATP [inside] + 1-16:0-2-18:2-phosphatidylcholine [inside] = ADP [inside] + Phosphate [inside] + H+ [inside] + 1-16:0-2-18:2-phosphatidylcholine [outside]
